paclobutrazol
Homo sapiens, Comparative Toxicogenomics Database, MeSH C053370

Interactions in context:
- paclobutrazol binds to and results in increased activity of AHR protein (PMID 14636698)

Effects on cell and tissue processes:
- paclobutrazol affects androgen receptor signaling pathway, in Cell Line (PMID 39365753)
- paclobutrazol affects intracellular estrogen receptor signaling pathway, in Cell Line (PMID 39365753)
- paclobutrazol affects regulation of steroid biosynthetic process, in Adrenal Cortex, Cell Line, Tumor (PMID 26781511)
